EC 3.5.4.27: methenyltetrahydromethanopterin cyclohydrolase

Other names: methenyl-H(4)MPT cyclohydrolase
Class: Hydrolases (EC 3.-.-.-) > Acting on carbon-nitrogen bonds, other than peptide bonds (EC 3.5.-.-) > In cyclic amidines (EC 3.5.4.-)
Reaction catalysed:
- 5,10-methenyl-5,6,7,8-tetrahydromethanopterin + H2O = N(5)-formyl-5,6,7,8-tetrahydromethanopterin + H(+)
Rhea reactions: 5,10-methenyl-5,6,7,8-tetrahydromethanopterin + H2O = N(5)-formyl-5,6,7,8-tetrahydromethanopterin + H(+) (RHEA:19053)
Comments:
- Methanopterin is a pterin analog.
- Involved in the formation of methane from CO2 in Methanobacterium thermoautotrophicum.
Pathways recorded on its proteins:
- One-carbon metabolism; methanogenesis from CO(2); 5,10-methenyl-5,6,7,8-tetrahydromethanopterin from CO(2) (19)
- One-carbon metabolism; formaldehyde degradation; formate from formaldehyde (H(4)MPT route) (15)
- Metabolic intermediate metabolism; lactate oxidation (1)

Swiss-Prot proteins (38 in 38 organisms):
- Archaeoglobus fulgidus (strain ATCC 49558 / DSM 4304 / JCM 9628 / NBRC 100126 / VC-16): mch (O28344)
- Halobacterium salinarum (strain ATCC 29341 / DSM 671 / R1): mch (B0R653)
- Halobacterium salinarum (strain ATCC 700922 / JCM 11081 / NRC-1) (Halobacterium halobium): mch (Q9HPD7)
- Hyphomicrobium methylovorum: mch (Q9RPW6)
- Methanobrevibacter smithii (strain ATCC 35061 / DSM 861 / OCM 144 / PS): mch (A5UP00)
- Methanocaldococcus jannaschii (strain ATCC 43067 / DSM 2661 / JAL-1 / JCM 10045 / NBRC 100440) (Methanococcus jannaschii): mch (Q59030)
- Methanocella arvoryzae (strain DSM 22066 / NBRC 105507 / MRE50): mch (Q0W8U9)
- Methanococcoides burtonii (strain DSM 6242 / NBRC 107633 / OCM 468 / ACE-M): mch (Q12Y52)
- Methanococcus aeolicus (strain ATCC BAA-1280 / DSM 17508 / OCM 812 / Nankai-3): mch (A6UU55)
- Methanococcus maripaludis (strain C5 / ATCC BAA-1333): mch (A4FWY5)
- Methanococcus maripaludis (strain C7 / ATCC BAA-1331): mch (A6VGD1)
- Methanococcus maripaludis (strain DSM 14266 / JCM 13030 / NBRC 101832 / S2 / LL): mch (Q6LY02)
- Methanococcus vannielii (strain ATCC 35089 / DSM 1224 / JCM 13029 / OCM 148 / SB): mch (A6UPJ2)
- Methanocorpusculum labreanum (strain ATCC 43576 / DSM 4855 / Z): mch (A2SQG9)
- Methanoculleus marisnigri (strain ATCC 35101 / DSM 1498 / JR1): mch (A3CTA1)
- Methanopyrus kandleri (strain AV19 / DSM 6324 / JCM 9639 / NBRC 100938): mch (P94954)
- Methanoregula boonei (strain DSM 21154 / JCM 14090 / 6A8): mch (A7I637)
- Methanosarcina acetivorans (strain ATCC 35395 / DSM 2834 / JCM 12185 / C2A): mch (Q8TQ42)
- Methanosarcina barkeri (strain Fusaro / DSM 804): mch (P94919)
- Methanosarcina mazei (strain ATCC BAA-159 / DSM 3647 / Goe1 / Go1 / JCM 11833 / OCM 88) (Methanosarcina frisia): mch (Q8PTR0)
- Methanosphaerula palustris (strain ATCC BAA-1556 / DSM 19958 / E1-9c): mch (B8GDH2)
- Methanospirillum hungatei JF-1 (strain ATCC 27890 / DSM 864 / NBRC 100397 / JF-1): mch (Q2FR24)
- Methanothermobacter marburgensis (strain ATCC BAA-927 / DSM 2133 / JCM 14651 / NBRC 100331 / OCM 82 / Marburg) (Methanobacterium thermoautotrophicum): mch (P51616)
- Methanothermobacter thermautotrophicus (strain ATCC 29096 / DSM 1053 / JCM 10044 / NBRC 100330 / Delta H) (Methanobacterium thermoautotrophicum): mch (O26867)
- Methylobacillus flagellatus (strain ATCC 51484 / DSM 6875 / VKM B-1610 / KT): mch (Q9RQ04)
- Methylobacterium nodulans (strain LMG 21967 / CNCM I-2342 / ORS 2060): mch (B8ITX3)
- Methylobacterium organophilum: mch (Q9RPW7)
- Methylobacterium sp. (strain 4-46): mch (B0UF36)
- Methylococcus capsulatus (strain ATCC 33009 / NCIMB 11132 / Bath): mch (Q9RPW8)
- Methylococcus thermophilus: mch (Q9RPW3)
- Methylomicrobium album (Methylobacter albus): mch (Q9RPW4)
- Methylomonas rubra: mch (Q9RPW2)
- Methylophilus methylotrophus (Bacterium W3A1): mch (Q9RPW5)
- Methylorubrum extorquens (strain ATCC 14718 / DSM 1338 / JCM 2805 / NCIMB 9133 / AM1) (Methylobacterium extorquens): mch (O85014)
- Methylorubrum extorquens (strain DSM 6343 / CIP 106787 / DM4) (Methylobacterium extorquens): mch (Q8KMJ5)
- Methylosinus trichosporium: mch (Q9RPD4)
- Rhodopirellula baltica (strain DSM 10527 / NCIMB 13988 / SH1): mch (Q7UPS1)
- Xanthobacter autotrophicus: mch (Q9RQ01)
